SOCS1 (suppressor of cytokine signaling 1)
Signalling relations curated in SPIKE. Organism: Homo sapiens.

Member of: COMMD1 ubiquitin ligase (complex); SOCS (family)
Upstream: MIR155 inhibits (-) SOCS1. Immunofluorescence [Jiang 2010, PMID 20354188]
Upstream: NFkB activates (+) SOCS1 by transcription regulation [Shuai 2003, PMID 14668806]
Upstream: STAT1 activates (+) SOCS1 by transcription regulation [Yu 2004, PMID 15240659]
Upstream: TRIM8 inhibits (-) SOCS1 by physical interaction [Toniato 2002, PMID 12163497]
Upstream: KAT2A activates (+) the regulation of RELA by COMMD1 ubiquitin ligase by physical interaction, acting on SOCS1 [Mao 2009, PMID 19339690]
Upstream: MYC inhibits (-) SOCS1 by transcription regulation. MYC putative target genes [Zeller 2006, PMID 17093053]
Interacts with: RELA [PMID 17183367]; KIT [PMID 10022833]; ALK (Y2H) [PMID 17145710]; COMMD1 [PMID 17183367]; JAK1 [PMID 10856136]; EGFR [PMID 12070153]; IL2RB [PMID 11133764]; ERBB2 [PMID 16273093]; JAK2 [PMID 10975987]; TUBA3C [PMID 19327355]; FYN (IP) [PMID 16713569]; ELOC (Y2H) [PMID 16643902]